Curated chemical-gene interactions, Comparative Toxicogenomics Database
Organism: Rattus norvegicus

Interactions in context:
- the compound inhibits the reaction [Streptozocin results in decreased expression of TAC1 protein] (PMID 1374869)

Compound: imirestat (MeSH C052241)
